Advances in cGAS-STING Signaling Pathway and Diseases
Advances in cGAS-STING Signaling Pathway and Diseases. Yuting Yang, et al. Front Cell Dev Biol. 2022;10:800393. PMC8851069, F3

Stimulations from various sources induce pulmonary inflammation through the cGAS-STING pathway. Cigarette smoke mediates lung inflammation by the activation of cGAS-STING-IFN1 and the formation of NETs. With simulations of LPS, macrophage could release mtDNA, which was sensed by cGAS-STING and induced NLRP3-mediated pyroptosis as well as lung inflammation. Silica exposure to bronchus leads to different forms of STING-dependent cell death including apoptosis, necroptosis, and pyroptosis. The dsDNA from the dead cells triggers lung inflammation via STING-IRF3 signaling.

Text mining of the figure suggests these Homo sapiens genes: CGAS, NLRP3, IRF3
Text mining of the figure suggests these Mus musculus genes: Cgas, Nlrp3, Irf3
